proteasome-interacting protein CIC1
KEGG ortholog K14783
Symbol: CIC1, NSA3

Genes in model organisms
- Saccharomyces cerevisiae (budding yeast): CIC1
